swietenine
Homo sapiens, Comparative Toxicogenomics Database, MeSH C546524

Swietenine affects the expression of mRNA:
- HMOX1 (PMID 36880193)

Swietenine affects the expression of protein:
- HMOX1 (PMID 36880193)

Interactions in context:
- swietenine inhibits the reaction [Hydrogen Peroxide results in decreased phosphorylation of AKT1 protein] (PMID 36880193)
- Lipopolysaccharides inhibits the reaction [swietenine inhibits the reaction [Glucose results in increased expression of CASP1 protein]] (PMID 36066211)
- N-(1,2,3,5,6,7-hexahydro-S-indacen-4-ylcarbamoyl)-4-(2-hydroxy-2-propanyl)-2-furansulfonamide promotes the reaction [swietenine inhibits the reaction [Glucose results in increased expression of CASP1 protein]] (PMID 36066211)
- swietenine inhibits the reaction [Glucose results in increased expression of CASP1 protein] (PMID 36066211)
- 2-(4-morpholinyl)-8-phenyl-4H-1-benzopyran-4-one affects the reaction [swietenine affects the reaction [Hydrogen Peroxide affects the expression of HMOX1 mRNA]] (PMID 36880193)
- 2-(4-morpholinyl)-8-phenyl-4H-1-benzopyran-4-one affects the reaction [swietenine affects the reaction [Hydrogen Peroxide affects the expression of HMOX1 protein]] (PMID 36880193)
- NFE2L2 protein affects the reaction [swietenine affects the expression of HMOX1 mRNA] (PMID 36880193)
- NFE2L2 protein affects the reaction [swietenine affects the expression of HMOX1 protein] (PMID 36880193)
- swietenine affects the reaction [Hydrogen Peroxide affects the expression of HMOX1 mRNA] (PMID 36880193)
- swietenine affects the reaction [Hydrogen Peroxide affects the expression of HMOX1 protein] (PMID 36880193)
- Lipopolysaccharides inhibits the reaction [swietenine inhibits the reaction [Glucose results in increased expression of IL18 protein]] (PMID 36066211)
- N-(1,2,3,5,6,7-hexahydro-S-indacen-4-ylcarbamoyl)-4-(2-hydroxy-2-propanyl)-2-furansulfonamide promotes the reaction [swietenine inhibits the reaction [Glucose results in increased expression of IL18 protein]] (PMID 36066211)
- swietenine inhibits the reaction [Glucose results in increased expression of IL18 protein] (PMID 36066211)
- Lipopolysaccharides inhibits the reaction [swietenine inhibits the reaction [Glucose results in increased expression of IL1B protein]] (PMID 36066211)
- N-(1,2,3,5,6,7-hexahydro-S-indacen-4-ylcarbamoyl)-4-(2-hydroxy-2-propanyl)-2-furansulfonamide promotes the reaction [swietenine inhibits the reaction [Glucose results in increased expression of IL1B protein]] (PMID 36066211)
- swietenine inhibits the reaction [Glucose results in increased expression of IL1B protein] (PMID 36066211)
- 2-(4-morpholinyl)-8-phenyl-4H-1-benzopyran-4-one inhibits the reaction [swietenine promotes the reaction [Hydrogen Peroxide results in increased expression of NFE2L2 mRNA]] (PMID 36880193)
- 2-(4-morpholinyl)-8-phenyl-4H-1-benzopyran-4-one inhibits the reaction [swietenine promotes the reaction [Hydrogen Peroxide results in increased expression of NFE2L2 protein]] (PMID 36880193)
- swietenine promotes the reaction [Hydrogen Peroxide results in increased expression of NFE2L2 mRNA] (PMID 36880193)
- swietenine promotes the reaction [Hydrogen Peroxide results in increased expression of NFE2L2 protein] (PMID 36880193)
- Lipopolysaccharides inhibits the reaction [swietenine inhibits the reaction [Glucose results in increased expression of NLRP3 protein]] (PMID 36066211)
- N-(1,2,3,5,6,7-hexahydro-S-indacen-4-ylcarbamoyl)-4-(2-hydroxy-2-propanyl)-2-furansulfonamide promotes the reaction [swietenine inhibits the reaction [Glucose results in increased expression of NLRP3 protein]] (PMID 36066211)
- pyrrolidine dithiocarbamic acid promotes the reaction [swietenine inhibits the reaction [Glucose results in increased expression of NLRP3 protein]] (PMID 36066211)
- swietenine inhibits the reaction [Glucose results in increased expression of NLRP3 protein] (PMID 36066211)
- Lipopolysaccharides inhibits the reaction [swietenine inhibits the reaction [Glucose results in increased expression of RELA protein]] (PMID 36066211)
- pyrrolidine dithiocarbamic acid promotes the reaction [swietenine inhibits the reaction [Glucose results in increased expression of RELA protein]] (PMID 36066211)
- swietenine inhibits the reaction [Glucose results in increased expression of RELA protein] (PMID 36066211)

Effects on cell and tissue processes:
- swietenine inhibits the reaction [Hydrogen Peroxide results in increased apoptotic process], in Hep G2 Cells (PMID 36880193)
- swietenine inhibits the reaction [Hydrogen Peroxide results in decreased cellular metabolic process], in Hep G2 Cells (PMID 36880193)
- swietenine inhibits the reaction [Glucose results in increased lipid oxidation], in Mesangial Cells (PMID 36066211)
- swietenine inhibits the reaction [[Glucose results in increased lipid oxidation] which results in increased abundance of Malondialdehyde], in Mesangial Cells (PMID 36066211)
- swietenine inhibits the reaction [Glucose results in increased negative regulation of superoxide dismutase activity], in Mesangial Cells (PMID 36066211)
- swietenine inhibits the reaction [Glucose results in increased positive regulation of cell population proliferation], in Mesangial Cells (PMID 36066211)
- swietenine inhibits the reaction [Hydrogen Peroxide results in decreased superoxide dismutase activity], in Hep G2 Cells (PMID 36880193)
